PRV evades the IFNAR–JAK–STAT signaling pathway
Evasion of the Antiviral Innate Immunity by PRV. Chenlong Wang, et al. Int J Mol Sci. 2024 Dec;25(23). PMC11642419, F4

PRV evades the IFNAR–JAK–STAT signaling pathway. Type I IFNs exert their antiviral effects by binding to their heterodimeric receptors, IFNAR1 and IFNAR2, thereby activating the downstream JAK–STAT signaling pathway, which promotes the production of ISGs. Some ISGs, such as ISG15, can also enhance the JAK–STAT signaling pathway to upregulate the production of interferon-stimulated factors and increase antiviral activity. PRV-encoded proteins target components of the IFNAR–JAK–STAT signaling pathway to inhibit signal transduction or directly interact with ISGs, facilitating immune evasion

Text mining of the figure suggests these Homo sapiens genes: IFNAR2, TYK2, STAT2, IRF9, EPO, TRIM26, ISG15, ISG20, MX1
